D-myo-inositol-5-phosphate metabolism

Organism: Arabidopsis thaliana
Source: AraCyc PMN 17

Identifier: PWY-6367
Pathway class: Cyclitol Biosynthesis; Phospholipid Biosynthesis
Linked pathways: 1-phosphatidyl-1D-myo-inositol 3,5-bisphosphate -> 3-phosphoinositide biosynthesis
References: PMID 18774718, 164246, 9367159, 28302928, 11676921, 17008356, 16365287

Summary:
Supporting evidence for this pathway in Arabidopsis thaliana col: Enzyme(s) that catalyzes one or more of the key reactions in this pathway were predicted in Arabidopsis thaliana col. Summary from MetaCyc: General Background Myo-Inositol-containing phospholipids play an important role in the control of cellular functions within eukaryotic cells, being part of the intracellular signal transductions pathways from various regulators, including hormones, neurotransmitters, growth factors, and serum [PMID 164246]. When these regulators interact with their receptors in cell membranes, they induce the hydrolysis of certain phosphoinositides to produce second messenger molecules. Phosphatidylinositol 5-phosphate was discovered in 1997 in mammalian fibroblasts as a source for phosphatidylinositol 4,5-bisphosphate [PMID 9367159], and is still considered the least-characterized member of the phosphoinositol family. It represents only 0.5% of the PI pool present in the cells, but its levels strongly fluctuate due to external stimuli such as TCR activation, insulin treatment, oxidative stress, and pathogen cellular invasion [PMID 28302928]. It is believed to play a role as a regulator of membrane trafficking [PMID 18774718], and is considered as crucial for the endocytic pathway, intracellular signaling, and adaptation to stress [PMID 28302928]. The best established pathway for the synthesis of phosphatidylinositol 5-phosphate is the dephosphorylation of 1-phosphatidyl-1D-myo-inositol 3,5-bisphosphate, catalyzed by a number of myotubularin-related phosphatases, such as HS02045 [PMID 11676921] and HS08920 [PMID 17008356]. Another source for the compound is the removal of the 4-phosphate group from a 1-phosphatidyl-1D-myo-inositol 4,5-bisphosphate by either of two dedicated phsphatases, encoded by HS14553 and HS15363 [PMID 16365287]. It has been shown that phosphatidylinositol 5-phosphate is phosphorylated to a 1-phosphatidyl-1D-myo-inositol 4,5-bisphosphate by phosphatidylinositol-5-phosphate 4-kinase, encoded by HS07693 [PMID 9367159]. However, the concentration of phosphatidylinositol 5-phosphate in the cell is very low (about 2% of phosphatidylinositol 4-phosphate), and thus it is unlikely that its main role is as a source of a 1-phosphatidyl-1D-myo-inositol 4,5-bisphosphate biosynthesis. However, the exact role of this compound in the cell is still unknown.

Reactions in order:
1. a 1-phosphatidyl-1D-myo-inositol 4,5-bisphosphate + H2O => a 1-phosphatidyl-1D-myo-inositol 5-phosphate + phosphate (EC 3.1.3.78; RXN-9779)
   no enzyme is linked to this step in the database
   follows step 3
2. 1-phosphatidyl-1D-myo-inositol 3,5-bisphosphate + H2O => a 1-phosphatidyl-1D-myo-inositol 5-phosphate + phosphate (EC 3.1.3.95; RXN-10958)
   enzyme: Phosphatidylinositol-3,5-bisphosphate 3-phosphatase, encoded by AT3G10550; evidence: PMID 19901554. Note: Purified recombinant protein was assayed for phosphatase activities. The Arabidopsis enzyme displayed 3'-phosphatase activity against both Phosphatidylinositol-3,5-bisphosphate (PtdIns3,5P2) and Phosphatidylinositol-3-phosphate (PtdIns3P). Its activity was higher with PtdIns3,5P2 than with PtdIns3P indicating that the bi-phosphate is a preferred substrate for AtMTM1 (At3g10550).
   enzyme: phosphatidylinositol-3,5-bisphosphate 3-phosphatase, encoded by AT5G04540
3. a 1-phosphatidyl-1D-myo-inositol 5-phosphate + ATP => a 1-phosphatidyl-1D-myo-inositol 4,5-bisphosphate + ADP + H+ (EC 2.7.1.149; 2.7.1.149-RXN)
   no enzyme is linked to this step in the database
   follows step 1
4. a 1-phosphatidyl-1D-myo-inositol 4,5-bisphosphate + H2O => a 1,2-diacyl-sn-glycerol + D-myo-inositol (1,4,5)-trisphosphate + H+ (EC 3.1.4.11; 3.1.4.11-RXN)
   enzyme: phospholipase C, encoded by AtPLC2, AtPLC1
   enzyme: phosphoinositide phospholipase C, encoded by AT5G58700, AT2G40116, AT5G58690, AT4G38530, AT4G34930, AT3G55940, AT3G47290, AT3G47220
   enzyme: phosphatidylinositol 4,5-bisphosphate lipase C, gene not recorded; activated by Ca2+, Mg2+; inhibited by Mn2+; evidence: PMID 1310875. Note: A phospholipase C was partially purified from highly purified wheat plasma membranes. The wheat phospholipase C acts on both phosphatidylinositol 4,5-bisphosphate, PI(4,5)P2, and phosphatidylinositol 4-phosphate (PI4P). The specific activities towards PI(4,5)P2 and PI4P were 10 umol/min/mg and 5 umol/min/mg, respectively. Phosphatidylinositol was not accepted as a substrate. The enzyme had an absolute requirement of Ca2+ for basal activity with both substrates. Mg2+ further enhanced the enzyme activities.

Genes (15): MTM1, MTM2, PLC2, PLC4, AT2G40116, PLC5, PLC1, AtPLC1, AT4G34930, AT3G55940, PLC8, PLC9, AT4G38690, AT4G34920, AT1G13680
